A drug

[Properties]
- Component: (Fosinopril sodium | Fosinopril), Hydrochlorothiazide

[Efficacy]
- Antihypertensive

[Diseases]
- Hypertension

[Class]
- Cardiovascular agent
- DG01925  Renin-angiotensin system inhibitor
- DG03231  Antihypertensive

This drug is Fosinopril and hydrochlorothiazide.
KEGG drug D10280

[Classification]
- Anatomical Therapeutic Chemical (ATC) classification > C CARDIOVASCULAR SYSTEM > C09 AGENTS ACTING ON THE RENIN-ANGIOTENSIN SYSTEM > C09B ACE INHIBITORS, COMBINATIONS > C09BA ACE inhibitors and diuretics > C09BA09 Fosinopril and diuretics
- USP drug classification > Cardiovascular Agents > Cardiovascular Agents, Combinations > Fosinopril Sodium/ Hydrochlorothiazide
- Drug groups > Cardiovascular agent > DG01925  Renin-angiotensin system inhibitor
- Drug groups > Cardiovascular agent > DG03231  Antihypertensive
- Drug classes > Cardiovascular agent > DG03231  Antihypertensive

[Comment]
- ATC code: C09BA09
- Product: D10280<US>

[Cross-references]
- PubChem: 163312311
